RHEA:43836: cholesterol + NADPH + O2 + H(+) = 26-hydroxycholesterol + NADP(+) + H2O

Left side:
- cholesterol: CHEBI:16113; formula C27H46O, charge 0; SMILES CC(C)CCC[C@@H](C)[C@H]1CC[C@H]2[C@@H]3CC=C4C[C@@H](O)CC[C@]4(C)[C@H]3CC[C@]12C
- NADPH [NADPH(4−)]: CHEBI:57783; formula C21H26N7O17P3, charge -4; SMILES NC(=O)C1=CN([C@@H]2O[C@H](COP(=O)([O-])OP(=O)([O-])OC[C@H]3O[C@@H](n4cnc5c(N)ncnc54)[C@H](OP(=O)([O-])[O-])[C@@H]3O)[C@@H](O)[C@H]2O)C=CC1
- O2 [dioxygen]: CHEBI:15379; formula O2, charge 0; SMILES O=O
- H(+) [hydron]: CHEBI:15378; formula H, charge 1; SMILES [H+]
Right side:
- 26-hydroxycholesterol: CHEBI:17703; formula C27H46O2, charge 0; SMILES CC(CO)CCC[C@@H](C)[C@H]1CC[C@H]2[C@@H]3CC=C4C[C@@H](O)CC[C@]4(C)[C@H]3CC[C@]12C
- NADP(+) [NADP(3−)]: CHEBI:58349; formula C21H25N7O17P3, charge -3; SMILES NC(=O)c1ccc[n+]([C@@H]2O[C@H](COP(=O)([O-])OP(=O)([O-])OC[C@H]3O[C@@H](n4cnc5c(N)ncnc54)[C@H](OP(=O)([O-])[O-])[C@@H]3O)[C@@H](O)[C@H]2O)c1
- H2O [water]: CHEBI:15377; formula H2O, charge 0; SMILES O
Reaction SMILES (left to right): [H][C@@]12C/C=C3/C[C@@H](O)CC[C@]3(C)[C@@]1([H])CC[C@@]1(C)[C@@]2([H])CC[C@]1([H])[C@H](C)CCCC(C)C.NC(=O)C1=CN([C@@H]2O[C@H](COP(=O)([O-])OP(=O)([O-])OC[C@H]3O[C@@H](N4C=NC5=C4N=CN=C5N)[C@H](OP(=O)([O-])[O-])[C@@H]3O)[C@@H](O)[C@H]2O)C=CC1.O=O.[H+]>>[H][C@@]12C/C=C3/C[C@@H](O)CC[C@]3(C)[C@@]1([H])CC[C@@]1(C)[C@@]2([H])CC[C@]1([H])[C@H](C)CCCC(C)CO.NC(=O)C1=CC=C[N+]([C@@H]2O[C@H](COP(=O)([O-])OP(=O)([O-])OC[C@H]3O[C@@H](N4C=NC5=C4N=CN=C5N)[C@H](OP(=O)([O-])[O-])[C@@H]3O)[C@@H](O)[C@H]2O)=C1.[H]O[H]
Status: approved, chemically balanced.
Gene Ontology function: GO:0031073 cholesterol 26-hydroxylase activity
Cross-references: Reactome R-HSA-192123.3

Enzymes curated in Swiss-Prot (2 proteins, 1 organisms):
- Mycobacterium tuberculosis (strain ATCC 25618 / H37Rv): cyp142, Steroid C26-monooxygenase (P9WPL5; physiological direction left-to-right; experimental; PMID:20843794); cyp124, Methyl-branched lipid omega-hydroxylase (P9WPP3; physiological direction left-to-right; experimental; PMID:20843794)

Literature: PMID:20545858
